MNXR193626: 4-hydroxyphenylacetate 1-monooxygenase

Reaction: 2-(5-hydroxy-2-methoxyphenyl)acetate + NAD(P) + H2O = NAD(P)H + 4-Hydroxyhydratropate + O2
Not balanced or not checked.
Compounds:
- 2-(5-hydroxy-2-methoxyphenyl)acetate (MNXM1132695; metacycM:CPD-24037), C9H9O4, charge -1, SMILES COC1=C(CC(=O)[O-])C=C(O)C=C1
- NAD(P) (MNXM137; metacycM:NAD-P-OR-NOP), C21H25N7O14P2*, charge -1, SMILES [*]O[C@@H]1[C@H](O)[C@@H](COP(=O)([O-])OP(=O)([O-])OC[C@H]2O[C@@H]([N+]3=CC=CC(C(N)=O)=C3)[C@H](O)[C@@H]2O)O[C@H]1N1C=NC2=C(N)N=CN=C21
- H2O (WATER; mnx:WATER), H2O, charge 0, SMILES [H]O[H]
- NAD(P)H (MNXM162231; metacycM:NADH-P-OR-NOP), C21H26N7O14P2*, charge -2, SMILES [*]O[C@@H]1[C@H](O)[C@@H](COP(=O)([O-])OP(=O)([O-])OC[C@H]2O[C@@H](N3C=CCC(C(N)=O)=C3)[C@H](O)[C@@H]2O)O[C@H]1N1C=NC2=C1N=CN=C2N
- 4-Hydroxyhydratropate (MNXM165295; chebi:1868), C9H10O3, charge 0, SMILES CC(C(=O)O)C1=CC=C(O)C=C1
- O2 (MNXM735438; chebi:15379), O2, charge 0, SMILES O=O
EC numbers: 1.14.13.18 (4-hydroxyphenylacetate 1-monooxygenase)

The same reaction in each source database:
- MetaCyc RXN-22059: 4-hydroxyhydratropate + dioxygen + NAD(P)H + H+ => 2-(5-hydroxy-2-methoxyphenyl)acetate + H2O + NAD(P)+
